Regulon: SCO6294 regulon
Organism: Streptomyces coelicolor A3(2)
Source: Abasy Atlas

Activated targets (1):
- SCO6295: strong evidence

Repressed targets (4):
- SCO6289: strong evidence
- SCO6294: strong evidence
- SCO5281: strong evidence
- SCO5912: strong evidence

Targets with no stated sign (5):
- SCO7177: strong evidence
- SCO7176: strong evidence
- SCO7273: strong evidence
- SCO5315, polyketide cyclase: strong evidence
- SCO5911: strong evidence
